Organism: Geobacter sp. (strain M21)

Sub-pathway: protoheme from protoporphyrin-IX
Step 1 of 1: Ferrochelatase, gene hemH (GM21_0038), UniProt C6E7U2, EC 4.98.1.1
  heme b + 2 H(+) = protoporphyrin IX + Fe(2+) [RHEA:22584]
  Location: Cytoplasm
  Evidence for the pathway: by sequence model

Pathway: protoheme biosynthesis (porphyrin-containing compound metabolism) in Geobacter sp. (strain M21).
